FASN (3R)-hydroxyacyl-[acyl-carrier-protein] dehydratase activity, RHEA:41924 (child of RHEA:13097)
GO-CAM causal activity model. Organism: Homo sapiens.
RHEA:41924 is a child of RHEA:13097 linked to GO:0019171 (3R)-hydroxyacyl-[acyl-carrier-protein] dehydratase activity.

Activities:
1. (3R)-hydroxyacyl-[acyl-carrier-protein] dehydratase activity, enabled by FASN [direct assay: PMID 8962082]
   O-[S-(3R)-hydroxyoctadecanoylpantetheine-4'-phosphoryl]serine(1-) residue => O-[S-(2E)-octadecenoylpantetheine-4'-phosphoryl]serine(1-) residue + water [PMID 8962082]
   occurs in: cytoplasm [PMID 17081065]
   part of: fatty acid metabolic process [PMID 7835891]

Gene products: FASN